4-Substituted phenylacetate
KEGG compound C03768

## Properties
* Formula: C8H7O2R

## Cross-references
* PubChem: 6524
* ChEBI: 1933
